Caption: Biosynthesis of methylated PE derivatives in E. coli by PC synthases. (a) PC synthase (Pcs) pathway and alternative substrates utilized by Pcs. In addition to the naturally occurring PC synthesis from CDP-DAG and choline, Pcs also produces DMPE and MMPE using dimethylethanolamine (DMEA) and monomethylethanolamine (MMEA). MMPE and DMPE are common intermediates of the methylation pathway, as depicted in light gray. (b) and (c) Escherichia coli BL21 cells carrying the respective expression vectors were grown in LB medium (b) or M9 minimal medium (c) and gene expression induced using 0.1 mM IPTG. After incubation at 30 °C for 16 h, cells were harvested. Proteins were separated via SDS-PAGE and lipids were extracted and separated via TLC. Phospholipids were visualized using molybdenum blue spray reagent and the relative amount of PC [%] upon expression of the different pcs was quantified by pixel counting using the AlphaEase FC software. The position of commercially available C18:1 phospholipids is indicated. Arrows indicate formed products. (c) Synthesis of MMPE, DMPE, and PC in presence of MMEA, DMEA, or choline (cho). Escherichia coli was grown in M9 minimal medium and 1 mM of the respective substrate was added simultaneous to induction by IPTG. At: A. tumefaciens; Ps: P. syringae; Pf: P. fluorescens; PE: phosphatidylethanolamine; PG: phosphatidylglycerol; CL: cardiolipin; MMPE: monomethyl-PE; DMPE: dimethyl-PE; PC: phosphatidylcholine; CDP-DAG: cytidine diphosphate diacylglycerol; PS: phosphatidylserine; Pmt: phospholipid N-methyltransferase; CMP: cytidine monophosphate; EV: empty vector control; n.d.: not detected
Paper: Recombinant and endogenous ways to produce methylated phospholipids in Escherichia coli. Julia Kleetz, et al. Appl Microbiol Biotechnol. 2021;105(23):8837-8851. PMC8590670, F4
Pathway figure: Recombinant and endogenous ways to produce methylated phospholipids in Escherichia coli
